EC 3.5.99.11: 2-aminomuconate deaminase (2-hydroxymuconate-forming) (BRENDA)
BRENDA pathways: tryptophan metabolism
KEGG pathways: Tryptophan metabolism
MetaCyc pathways: 4-chloronitrobenzene degradation

He, Z.; Spain, J.C. A novel 2-aminomuconate deaminase in the nitrobenzene degradation pathway of Pseudomonas pseudoalcaligenes JS45 (1998), J. Bacteriol., 180, 2502-2506.
Organisms: Pseudomonas oleovorans, Pseudomonas oleovorans JS45
Protein: P81593 [Pseudomonas oleovorans, Pseudomonas oleovorans JS45]
Substrates and products: 2-aminomuconate + H2O => 4-oxalocrotonate + NH3 (the deamination reaction is irreversible under the assay conditions; product: enzyme converts 2-aminomuconate directly to 4-oxalocrotonate, rather than 2-hydroxymuconate, which suggests that the deamination is carried out via an imine intermediate) [Pseudomonas oleovorans, Pseudomonas oleovorans JS45]; no substrates: 2-aminomuconic semialdehyde, or saturated alpha-amino acids, including glycine, alanine, aspartic acid, glutaric acid, and 2-aminoadipic acid [Pseudomonas oleovorans, Pseudomonas oleovorans JS45]
Inhibitors (-): Cu2+ (2 mM, 20% inhibition) [Pseudomonas oleovorans]; diethyl dicarbonate (2 mM, complete loss of activity) [Pseudomonas oleovorans]; Mn2+ (2 mM, 20% inhibition) [Pseudomonas oleovorans]; not inhibitory: saturated alpha-amino acids, including glycine, alanine, aspartic acid, glutaric acid, and 2-aminoadipic acid, or EDTA at 25 mM [Pseudomonas oleovorans]; phenylhydrazine (10 mM, 80% inhibition) [Pseudomonas oleovorans]; Zn2+ (2 mM, 70% inhibition) [Pseudomonas oleovorans]
KM: 0.067 mM for 2-aminomuconate (pH 6.6, 25°C) [Pseudomonas oleovorans]
kcat: 208 s-1 for 2-aminomuconate (pH 6.6, 25°C) [Pseudomonas oleovorans]
Specific activity: 37.8 µmol/min/mg (pH 6.6, 25°C) [Pseudomonas oleovorans]
Subunits: hexamer (6 * 16600, SDS-PAGE) [Pseudomonas oleovorans]
Molecular weight: 16600 Da (6 * 16600, SDS-PAGE) [Pseudomonas oleovorans]; 100000 Da (gel filtration and PAGE) [Pseudomonas oleovorans]
pH optimum: 6.6 [Pseudomonas oleovorans]
pH stability: 5.7-8.8 (room temperature, stable for at least 3 h) [Pseudomonas oleovorans]
Thermal stability: 22 °C (stable at room temperature for 3 days) [Pseudomonas oleovorans]; 60 °C (5 min, 23% residual activity) [Pseudomonas oleovorans]

Liu, L.; Wu, J.F.; Ma, Y.F.; Wang, S.Y.; Zhao, G.P.; Liu, S.J. A novel deaminase involved in chloronitrobenzene and nitrobenzene degradation with Comamonas sp. strain CNB-1 (2007), J. Bacteriol., 189, 2677-2682.
Organisms: Comamonas testosteroni, Comamonas testosteroni CNB-1
Natural substrates and products: 2-aminomuconate + H2O -> (2Z,4E)-2-hydroxyhexa-2,4-dienedioate + NH3 (the enzyme is involved in chloronitrobenzene and nitrobenzene degradation) [Comamonas testosteroni, Comamonas testosteroni CNB-1]
Substrates and products: 2-amino-5-chloromuconate + H2O -> 2-hydroxy-5-chloromuconate + NH3 [Comamonas testosteroni, Comamonas testosteroni CNB-1]; 2-aminomuconate + H2O -> (2Z,4E)-2-hydroxyhexa-2,4-dienedioate + NH3 (2-aminomuconate i.e. (2Z,4E)-2-aminohexa-2,4-dienedioate; product: (2Z,4E)-2-hydroxyhexa-2,4-dienedioate i.e. (2Z,4E)-2-hydroxymuconate) [Comamonas testosteroni, Comamonas testosteroni CNB-1]
Inhibitors (-): Ca2+ (2 mM) [Comamonas testosteroni]; Cu2+ (2 mM, complete inhibition) [Comamonas testosteroni]; diethyl dicarbonate (10 mM) [Comamonas testosteroni]; Mg2+ (2 mM) [Comamonas testosteroni]; Ni2+ (2 mM, complete inhibition) [Comamonas testosteroni]; p-chloromercuribenzoate (0.2 mM, complete inhibition) [Comamonas testosteroni]; Zn2+ (2 mM, complete inhibition) [Comamonas testosteroni]
KM: 0.0039 mM for 2-aminomuconate (pH and temperature not specified in the publication) [Comamonas testosteroni]; 0.0088 mM for 2-amino-5-chloromuconate (pH and temperature not specified in the publication) [Comamonas testosteroni]
Specific activity: 0.147 µmol/min/mg (substrate: 2-aminomuconate, pH and temperature not specified in the publication) [Comamonas testosteroni]; 0.196 µmol/min/mg (substrate: 2-amino-5-chloromuconate, pH and temperature not specified in the publication) [Comamonas testosteroni]
Function: metabolism (the enzyme is involved in chloronitrobenzene and nitrobenzene degradation) [Comamonas testosteroni]
Subunits: monomer (1 * 28000, SDS-PAGE) [Comamonas testosteroni]
Molecular weight: 28000 Da (1 * 28000, SDS-PAGE) [Comamonas testosteroni]; 30000 Da (gel filtration) [Comamonas testosteroni]
Names used: cnbZ [Comamonas testosteroni]